PMID:25124681 mouse
GO-CAM causal activity model. Organism: Mus musculus.

Activities:
1. activity of Mir379 [mutant phenotype: PMID 25124681]
   part of: energy homeostasis [PMID 25124681]

2. activity of Mir379 [mutant phenotype: PMID 25124681]
   part of: gene expression [PMID 25124681]

3. activity of Mir411 [mutant phenotype: PMID 25124681]
   part of: energy homeostasis [PMID 25124681]

4. activity of Mir411 [mutant phenotype: PMID 25124681]
   part of: gene expression [PMID 25124681]

5. activity of Mir299a [mutant phenotype: PMID 25124681]
   part of: gene expression [PMID 25124681]

6. activity of Mir299a [mutant phenotype: PMID 25124681]
   part of: energy homeostasis [PMID 25124681]

7. activity of Mir299b [mutant phenotype: PMID 25124681]
   part of: energy homeostasis [PMID 25124681]

8. activity of Mir299b [mutant phenotype: PMID 25124681]
   part of: gene expression [PMID 25124681]

9. activity of Mir380 [mutant phenotype: PMID 25124681]
   part of: energy homeostasis [PMID 25124681]

10. activity of Mir380 [mutant phenotype: PMID 25124681]
   part of: gene expression [PMID 25124681]

11. activity of Mir1197 [mutant phenotype: PMID 25124681]
   part of: gene expression [PMID 25124681]

12. activity of Mir1197 [mutant phenotype: PMID 25124681]
   part of: energy homeostasis [PMID 25124681]

13. activity of Mir323 [mutant phenotype: PMID 25124681]
   part of: energy homeostasis [PMID 25124681]

14. activity of Mir323 [mutant phenotype: PMID 25124681]
   part of: gene expression [PMID 25124681]

15. activity of Mir758 [mutant phenotype: PMID 25124681]
   part of: gene expression [PMID 25124681]

16. activity of Mir758 [mutant phenotype: PMID 25124681]
   part of: energy homeostasis [PMID 25124681]

17. activity of Mir329 [mutant phenotype: PMID 25124681]
   part of: gene expression [PMID 25124681]

18. activity of Mir329 [mutant phenotype: PMID 25124681]
   part of: energy homeostasis [PMID 25124681]

19. activity of Mir494 [mutant phenotype: PMID 25124681]
   part of: energy homeostasis [PMID 25124681]

20. activity of Mir494 [mutant phenotype: PMID 25124681]
   part of: gene expression [PMID 25124681]

21. activity of Mir679 [mutant phenotype: PMID 25124681]
   part of: energy homeostasis [PMID 25124681]

22. activity of Mir679 [mutant phenotype: PMID 25124681]
   part of: gene expression [PMID 25124681]

23. activity of Mir1193 [mutant phenotype: PMID 25124681]
   part of: energy homeostasis [PMID 25124681]

24. activity of Mir1193 [mutant phenotype: PMID 25124681]
   part of: gene expression [PMID 25124681]

25. activity of Mir666 [mutant phenotype: PMID 25124681]
   part of: energy homeostasis [PMID 25124681]

26. activity of Mir666 [mutant phenotype: PMID 25124681]
   part of: gene expression [PMID 25124681]

27. activity of Mir543 [mutant phenotype: PMID 25124681]
   part of: energy homeostasis [PMID 25124681]

28. activity of Mir543 [mutant phenotype: PMID 25124681]
   part of: gene expression [PMID 25124681]

29. activity of Mir495 [mutant phenotype: PMID 25124681]
   part of: energy homeostasis [PMID 25124681]

30. activity of Mir495 [mutant phenotype: PMID 25124681]
   part of: gene expression [PMID 25124681]

31. activity of Mir667 [mutant phenotype: PMID 25124681]
   part of: energy homeostasis [PMID 25124681]

32. activity of Mir667 [mutant phenotype: PMID 25124681]
   part of: gene expression [PMID 25124681]

33. activity of Mir376c [mutant phenotype: PMID 25124681]
   part of: energy homeostasis [PMID 25124681]

34. activity of Mir376c [mutant phenotype: PMID 25124681]
   part of: gene expression [PMID 25124681]

35. activity of Mir654 [mutant phenotype: PMID 25124681]
   part of: energy homeostasis [PMID 25124681]

36. activity of Mir654 [mutant phenotype: PMID 25124681]
   part of: gene expression [PMID 25124681]

37. activity of Mir376b [mutant phenotype: PMID 25124681]
   part of: energy homeostasis [PMID 25124681]

38. activity of Mir376b [mutant phenotype: PMID 25124681]
   part of: gene expression [PMID 25124681]

39. activity of Mir376a [mutant phenotype: PMID 25124681]
   part of: energy homeostasis [PMID 25124681]

40. activity of Mir376a [mutant phenotype: PMID 25124681]
   part of: gene expression [PMID 25124681]

41. activity of Mir300 [mutant phenotype: PMID 25124681]
   part of: energy homeostasis [PMID 25124681]

42. activity of Mir300 [mutant phenotype: PMID 25124681]
   part of: gene expression [PMID 25124681]

43. activity of Mir381 [mutant phenotype: PMID 25124681]
   part of: energy homeostasis [PMID 25124681]

44. activity of Mir381 [mutant phenotype: PMID 25124681]
   part of: gene expression [PMID 25124681]

45. activity of Mir487b [mutant phenotype: PMID 25124681]
   part of: energy homeostasis [PMID 25124681]

46. activity of Mir487b [mutant phenotype: PMID 25124681]
   part of: gene expression [PMID 25124681]

47. activity of Mir539 [mutant phenotype: PMID 25124681]
   part of: energy homeostasis [PMID 25124681]

48. activity of Mir539 [mutant phenotype: PMID 25124681]
   part of: gene expression [PMID 25124681]

49. activity of Mir544 [mutant phenotype: PMID 25124681]
   part of: energy homeostasis [PMID 25124681]

50. activity of Mir544 [mutant phenotype: PMID 25124681]
   part of: gene expression [PMID 25124681]

51. activity of Mir382 [mutant phenotype: PMID 25124681]
   part of: energy homeostasis [PMID 25124681]

52. activity of Mir382 [mutant phenotype: PMID 25124681]
   part of: gene expression [PMID 25124681]

53. activity of Mir134 [mutant phenotype: PMID 25124681]
   part of: energy homeostasis [PMID 25124681]

54. activity of Mir134 [mutant phenotype: PMID 25124681]
   part of: gene expression [PMID 25124681]

55. activity of Mir668 [mutant phenotype: PMID 25124681]
   part of: energy homeostasis [PMID 25124681]

56. activity of Mir668 [mutant phenotype: PMID 25124681]
   part of: gene expression [PMID 25124681]

57. activity of Mir485 [mutant phenotype: PMID 25124681]
   part of: energy homeostasis [PMID 25124681]

58. activity of Mir485 [mutant phenotype: PMID 25124681]
   part of: gene expression [PMID 25124681]

59. activity of Mir453 [mutant phenotype: PMID 25124681]
   part of: energy homeostasis [PMID 25124681]

60. activity of Mir453 [mutant phenotype: PMID 25124681]
   part of: gene expression [PMID 25124681]

61. activity of Mir154 [mutant phenotype: PMID 25124681]
   part of: energy homeostasis [PMID 25124681]

62. activity of Mir154 [mutant phenotype: PMID 25124681]
   part of: gene expression [PMID 25124681]

63. activity of Mir496a [mutant phenotype: PMID 25124681]
   part of: energy homeostasis [PMID 25124681]

64. activity of Mir496a [mutant phenotype: PMID 25124681]
   part of: gene expression [PMID 25124681]

65. activity of Mir496b [mutant phenotype: PMID 25124681]
   part of: energy homeostasis [PMID 25124681]

66. activity of Mir496b [mutant phenotype: PMID 25124681]
   part of: gene expression [PMID 25124681]

67. activity of Mir377 [mutant phenotype: PMID 25124681]
   part of: energy homeostasis [PMID 25124681]

68. activity of Mir377 [mutant phenotype: PMID 25124681]
   part of: gene expression [PMID 25124681]

69. activity of Mir541 [mutant phenotype: PMID 25124681]
   part of: energy homeostasis [PMID 25124681]

70. activity of Mir541 [mutant phenotype: PMID 25124681]
   part of: gene expression [PMID 25124681]

71. activity of Mir409 [mutant phenotype: PMID 25124681]
   part of: energy homeostasis [PMID 25124681]

72. activity of Mir409 [mutant phenotype: PMID 25124681]
   part of: gene expression [PMID 25124681]

73. activity of Mir412 [mutant phenotype: PMID 25124681]
   part of: energy homeostasis [PMID 25124681]

74. activity of Mir412 [mutant phenotype: PMID 25124681]
   part of: gene expression [PMID 25124681]

75. activity of Mir369 [mutant phenotype: PMID 25124681]
   part of: energy homeostasis [PMID 25124681]

76. activity of Mir369 [mutant phenotype: PMID 25124681]
   part of: gene expression [PMID 25124681]

77. activity of Mir410 [mutant phenotype: PMID 25124681]
   part of: energy homeostasis [PMID 25124681]

78. activity of Mir410 [mutant phenotype: PMID 25124681]
   part of: gene expression [PMID 25124681]

Gene products: Mir1193, Mir1197, Mir134, Mir154, Mir299a, Mir299b, Mir300, Mir323, Mir329, Mir369, Mir376a, Mir376b, Mir376c, Mir377, Mir379, Mir380, Mir381, Mir382, Mir409, Mir410, Mir411, Mir412, Mir453, Mir485, Mir487b, Mir494, Mir495, Mir496a, Mir496b, Mir539, Mir541, Mir543, Mir544, Mir654, Mir666, Mir667, Mir668, Mir679, Mir758